Reaction: H2O + Pantetheine <-> Cysteamine + (R)-Pantothenate (SABIO-RK)
Pathways: Metabolic pathways; Pantothenate and CoA biosynthesis
KEGG Reaction: R02973